Regulation of cartilage development enabled by znf143b Drer
GO-CAM causal activity model. Organism: Danio rerio.
Gene products: znf143b

Activities:
1. activity of znf143b [mutant phenotype: PMID 38617190]
   is causally upstream of or within regulation of cartilage development [mutant phenotype: PMID 38617190]